A KEGG ortholog group

Pathways
- Ribosome (map03010)
- Coronavirus disease - COVID-19 (map05171)

Functional classification
- KEGG Orthology (KO) > Brite Hierarchies > Protein families: genetic information processing > Ribosome
- Ribosome > Ribosomal proteins > Eukaryotes > Large subunit
- Ribosomal proteins [br01610.html] > Ribosomal proteins in prokaryotes and eukaryotes

The ortholog described above: large subunit ribosomal protein L12e
KEGG ortholog K02870
Symbol: RP-L12e, RPL12

Genes in model organisms
- Homo sapiens (human): RPL12
- Mus musculus (house mouse): Gm15793, Rpl12
- Drosophila melanogaster (fruit fly): RpL12
- Caenorhabditis elegans (nematode): rpl-12
- Saccharomyces cerevisiae (budding yeast): RPL12B, RPL12A
- Arabidopsis thaliana (thale cress): AT2G37190, AT3G53430, AT5G60670
- Rattus norvegicus (rat): 100359613, Rpl12-ps2, 102555453, 120095270, Rpl12l2, Rpl12
- Danio rerio (zebrafish): rpl12
- Schizosaccharomyces pombe (fission yeast): rpl1202, rpl1201
- Oryza sativa japonica (Japanese rice): 4330425, 4336856

Cross-references
- COG: COG0080
- GO: 0022625

References
- Coleno-Costes A et al. New partners in regulation of gene expression: the enhancer of Trithorax and Polycomb Corto interacts with methylated ribosomal protein l12 via its chromodomain. PLoS Genet 8:e1003006 (2012) doi:10.1371/journal.pgen.1003006
